Organism: Homo sapiens

Components:
1. NKX2-1 (Homeobox protein Nkx-2.1, UniProt P43699)
2. SMAD3 (SMAD family member 3, UniProt P84022)

Evidence: physical interaction evidence used in manual assertion (ECO:0000353); intact:EBI-20594307
References: PMID 25060702

Complex: SMAD3-TTF-1 complex
Complex Portal accession: CPX-6062

Transcription factor that has dual effect: it binds and activates the promoter of specific genes such as LMO3 (Q8TAP4) and it reduces the pool of SMAD3-SMAD4 complexes (CPX-3252) thus inhibiting the transcription of their target genes.

Gene Ontology: transcription regulator complex (GO:0005667); regulation of transcription, DNA-templated (GO:0006355)